UPF0341 protein yhiQ (yhiQ, b3497, UniProt P68567)

Organism: Escherichia coli K-12 MG1655
EC: 2.1.1.242
General function: Secondary metabolites biosynthesis, transport and catabolism

Metabolites
S-Adenosylhomocysteine

References
PMID 9278503, PMID 16738553, PMID 8041620